Transcription factor: RUNX1 (RUNX family transcription factor 1)
Organism: Homo sapiens
Source: OmniPath curated transcription factor targets

Targets, with the resources that list them (206):
- ACSF3: DoRothEA, PAZAR; PMID 20019798
- ADARB2: DoRothEA, PAZAR; PMID 20019798
- ADRA1A: DoRothEA, PAZAR; PMID 20019798
- AGTR1: DoRothEA, PAZAR; PMID 20019798
- AGTRAP: DoRothEA, PAZAR; PMID 20019798
- AHI1: DoRothEA, PAZAR, ReMap; PMID 20019798
- ALOX12: CollecTRI, DoRothEA, ExTRI, Pavlidis2021, TRRUST; PMID 20181616
- ANKFN1: DoRothEA, PAZAR; PMID 20019798
- ANKRD26: CollecTRI, SIGNOR; PMID 24430186
- ANXA1: CollecTRI, DoRothEA, ExTRI, NTNU.Curated, PAZAR; PMID 17464329, 20019798
- API5: DoRothEA, PAZAR; PMID 20019798
- ARHGAP39: DoRothEA, PAZAR; PMID 20019798
- ARHGEF12: DoRothEA, PAZAR; PMID 20019798
- ARHGEF6: DoRothEA, PAZAR; PMID 20019798
- ATG16L1: DoRothEA, PAZAR; PMID 20019798
- ATP11A: ARACNe-GTEx, DoRothEA, PAZAR; PMID 20019798
- BAALC: CollecTRI, DoRothEA, SIGNOR, TRRUST; PMID 22493267
- BPI: CollecTRI, DoRothEA, HOCOMOCO, JASPAR, TRRUST; PMID 14623259
- BRD9: DoRothEA, PAZAR; PMID 20019798
- BTD: DoRothEA, PAZAR; PMID 20019798
- CABCOCO1: DoRothEA, PAZAR; PMID 20019798
- CCBE1: DoRothEA, PAZAR; PMID 20019798
- CCL3: CollecTRI, CytReg, DoRothEA, ExTRI, SIGNOR, TRRUST; PMID 12560229, 12771199, 20506188, 22253733
- CCND2: CollecTRI, DoRothEA, TRRUST; PMID 19379567
- CD1A: DoRothEA, JASPAR, PAZAR; PMID 20019798
- CD34: CollecTRI, DoRothEA, ExTRI, GOA, TRRUST; PMID 21873977, 23974199
- CD6 (CD6 molecule): CollecTRI, DoRothEA, ExTRI, TRRUST; PMID 19446338
- CD84: DoRothEA, PAZAR; PMID 20019798
- CDC16: DoRothEA, HOCOMOCO, PAZAR; PMID 20019798
- CDH13: DoRothEA, PAZAR; PMID 20019798
- CDK6: CollecTRI, DoRothEA, ExTRI, PAZAR, ReMap; PMID 17431401, 20019798
- CFAP77: DoRothEA, PAZAR; PMID 20019798
- CLPTM1L: DoRothEA, PAZAR; PMID 20019798
- CNTRL: DoRothEA, PAZAR; PMID 20019798
- COL4A2: DoRothEA, PAZAR; PMID 20019798
- CPN2: DoRothEA, PAZAR; PMID 20019798
- CPXM2: DoRothEA, PAZAR; PMID 20019798
- CREBBP: CollecTRI, DoRothEA, ExTRI, PAZAR; PMID 11568182, 9606182, 20019798
- CRPPA: DoRothEA, PAZAR; PMID 20019798
- CSF1: ARACNe-GTEx, CollecTRI, DoRothEA, ExTRI, TRRUST; PMID 7969146, 8622667, 9632776
- CSF1R: CollecTRI, DoRothEA, ExTRI, KEGG, Pavlidis2021, TRRUST; PMID 16007221, 17589498, 8577711, 8585955, 9209363
- CSF2: CollecTRI, CytReg, DoRothEA, ExTRI, TRRUST; PMID 12475968, 15123671, 20439113, 20506188, 8545124, 8876234
- CYRIA: DoRothEA, PAZAR; PMID 20019798
- DAD1: DoRothEA, PAZAR; PMID 20019798
- DENND1A: DoRothEA, PAZAR, ReMap; PMID 20019798
- DESI1: DoRothEA, PAZAR; PMID 20019798
- DGCR6 (DiGeorge syndrome critical region gene 6): DoRothEA, PAZAR; PMID 20019798
- DIAPH1 (diaphanous related formin 1): DoRothEA, PAZAR; PMID 20019798
- DIP2C: DoRothEA, PAZAR; PMID 20019798
- DOCK1 (dedicator of cytokinesis 1): DoRothEA, PAZAR; PMID 20019798
- DOCK5: DoRothEA, PAZAR, ReMap; PMID 20019798
- DOCK6: DoRothEA, PAZAR; PMID 20019798
- DPF3: DoRothEA, PAZAR; PMID 20019798
- ELANE: CollecTRI, DoRothEA, ExTRI, SIGNOR, TRRUST; PMID 14594802, 16247445, 9710117
- EPHA3 (EPH receptor A3): DoRothEA, PAZAR; PMID 20019798
- EPS15L1: DoRothEA, PAZAR, ReMap; PMID 20019798
- ETV5: DoRothEA, PAZAR; PMID 20019798
- ETV6: ARACNe-GTEx, CollecTRI, DoRothEA, ExTRI, PAZAR, ReMap; PMID 10597047, 20019798
- FARS2: DoRothEA, PAZAR; PMID 20019798
- FCHO2: DoRothEA, PAZAR; PMID 20019798
- FHL2: CollecTRI, DoRothEA, ExTRI, NTNU.Curated, TRRUST; PMID 18768464
- FN1: DoRothEA, PAZAR; PMID 1404598, 15608673, 1845987, 2170405, 2542772
- FNBP1: DoRothEA, PAZAR; PMID 20019798
- FOXB1: DoRothEA, PAZAR; PMID 20019798
- FRYL: DoRothEA, HOCOMOCO, PAZAR, ReMap; PMID 20019798
- FSIP1: DoRothEA, PAZAR; PMID 20019798
- FTO: DoRothEA, PAZAR; PMID 20019798
- GABRG3: DoRothEA, PAZAR; PMID 20019798
- GARNL3: DoRothEA, PAZAR; PMID 20019798
- GFRA1: DoRothEA, PAZAR; PMID 20019798
- GLG1: DoRothEA, PAZAR; PMID 20019798
- GMEB2: DoRothEA, PAZAR; PMID 20019798
- GNAQ: DoRothEA, PAZAR; PMID 20019798
- GOLGA1: DoRothEA, PAZAR; PMID 20019798
- GP1BA: CollecTRI, DoRothEA, SIGNOR, TRRUST; PMID 17725493
- GSTA4: DoRothEA, PAZAR; PMID 20019798
- GYPE: DoRothEA, PAZAR; PMID 20019798
- HHEX: CollecTRI, SIGNOR; PMID 28213513
- HHIP (hedgehog interacting protein): DoRothEA, PAZAR; PMID 20019798
- IER5: DoRothEA, PAZAR; PMID 20019798
- IFTAP (intraflagellar transport associated protein): DoRothEA, PAZAR; PMID 20019798
- IGHV1-2: DoRothEA, PAZAR; PMID 20019798
- IL2: CollecTRI, CytReg, DoRothEA, ExTRI, GEREDB, IntAct, Pavlidis2021, TRRUST; PMID 17377532, 17466384, 21292764, 22253733
- IL21: DoRothEA, PAZAR; PMID 20019798
- IL3: CollecTRI, CytReg, DoRothEA, DoRothEA-A, ExTRI, HOCOMOCO, JASPAR, PAZAR, TRRUST; PMID 10023677, 11997340, 15735013, 20506188, 8180380, 9036972
- IQGAP2: DoRothEA, PAZAR, ReMap; PMID 20019798
- IRX3: DoRothEA, PAZAR; PMID 20019798
- ITGA1: DoRothEA, PAZAR; PMID 20019798
- ITGA2B: CollecTRI, DoRothEA, ExTRI, SIGNOR, TRRUST; PMID 12576332, 15556282, 17725493, 18316480, 22554697
- ITGB2: CollecTRI, DoRothEA, PAZAR, ReMap, TRRUST; PMID 12855590
- JCAD: DoRothEA, PAZAR, ReMap; PMID 20019798
- JUN: CollecTRI, DoRothEA, TRRUST; PMID 20959602
- KATNAL1: DoRothEA, PAZAR; PMID 20019798
- KIF26B: DoRothEA, PAZAR; PMID 20019798
- KLF4: CollecTRI, DoRothEA, ExTRI, TRRUST; PMID 19328795
- KLK3: CollecTRI, DoRothEA, DoRothEA-A, ExTRI, HTRI, HTRIdb, TRRUST; PMID 16237704
- KRI1: DoRothEA, PAZAR; PMID 20019798
- LAMA3: DoRothEA, PAZAR; PMID 20019798
- LCP2: ARACNe-GTEx, CollecTRI, DoRothEA, DoRothEA-A, HOCOMOCO, PAZAR, ReMap; PMID 20019798
- LGALS3: CollecTRI, DoRothEA, ExTRI, NTNU.Curated, PAZAR, TFactS, TRRUST; PMID 19020999
- LIPC: DoRothEA, PAZAR; PMID 20019798
- LMO2: DoRothEA, PAZAR, ReMap; PMID 20019798
- LRRC1 (leucine rich repeat containing 1): DoRothEA, PAZAR; PMID 20019798
- LZTFL1: DoRothEA, PAZAR; PMID 20019798
- MAD1L1: DoRothEA, PAZAR, ReMap; PMID 20019798
- MAD2L1: CollecTRI, DoRothEA, PAZAR, TRRUST; PMID 20190817
- MAP3K8: ARACNe-GTEx, DoRothEA, PAZAR; PMID 20019798
- MARCHF1: DoRothEA, PAZAR; PMID 20019798
- MCTP2: ARACNe-GTEx, DoRothEA, PAZAR, ReMap; PMID 20019798
- ME3: DoRothEA, PAZAR; PMID 20019798
- MECOM (MDS1 and EVI1 complex locus): CollecTRI, DoRothEA, JASPAR, NTNU.Curated, PAZAR, SIGNOR, TRRUST; PMID 22689058
- MED12L (mediator complex subunit 12L): DoRothEA, PAZAR; PMID 20019798
- METTL25: DoRothEA, PAZAR; PMID 20019798
- MMP13: DoRothEA, PAZAR; PMID 11852231, 9138284
- MORN3: DoRothEA, PAZAR; PMID 20019798
- MPL: CollecTRI, DoRothEA, ExTRI, GEREDB, Pavlidis2021, TRRUST; PMID 15741216, 18687690
- MPO: CollecTRI, DoRothEA, TRRUST; PMID 11023523
- MSI2: DoRothEA, PAZAR, ReMap; PMID 20019798
- MYC: CollecTRI, SIGNOR; PMID 29958106
- MYH10: CollecTRI, DoRothEA, TRRUST; PMID 22395608
- MYL9: CollecTRI, DoRothEA, ExTRI, NTNU.Curated, Pavlidis2021, TRRUST; PMID 20876458, 22898599
- MYO18B: DoRothEA, PAZAR; PMID 20019798
- NCAM1: CollecTRI, DoRothEA, ExTRI, GEREDB, TRRUST; PMID 16892559, 17431130, 19235015
- NDST3: DoRothEA, PAZAR; PMID 20019798
- NEIL2: DoRothEA, PAZAR; PMID 20019798
- NEIL3: DoRothEA, PAZAR; PMID 20019798
- NEK7: DoRothEA, PAZAR, ReMap; PMID 20019798
- NF1: CollecTRI, DoRothEA, ExTRI, TRRUST; PMID 15988004
- NFKB1: CollecTRI, DoRothEA, PAZAR, TRRUST; PMID 19686049
- NOSIP: DoRothEA, PAZAR; PMID 20019798
- OSBPL3: ARACNe-GTEx, DoRothEA, PAZAR, ReMap; PMID 20019798
- PAN3: DoRothEA, PAZAR; PMID 20019798
- PARVB: DoRothEA, PAZAR, ReMap; PMID 20019798
- PDE3B: DoRothEA, PAZAR; PMID 20019798
- PELI2: DoRothEA, PAZAR; PMID 20019798
- PF4 (platelet factor 4): CollecTRI, DoRothEA, ExTRI, GEREDB, Pavlidis2021, TRRUST; PMID 17150917, 21129147, 23848403
- PIK3CD (phosphatidylinositol-4,5-bisphosphate 3-kinase catalytic subunit delta): CollecTRI, DoRothEA, PAZAR, TRRUST; PMID 19638627
- PIWIL1: DoRothEA, PAZAR; PMID 20019798
- PLCE1: DoRothEA, PAZAR; PMID 20019798
- PLCL1 (phospholipase C like 1 (inactive)): DoRothEA, PAZAR; PMID 20019798
- PLCL2: DoRothEA, HOCOMOCO, JASPAR, PAZAR, ReMap; PMID 20019798
- PLXND1: DoRothEA, PAZAR; PMID 20019798
- PMEPA1: DoRothEA, PAZAR; PMID 20019798
- PPFIBP1: DoRothEA, PAZAR; PMID 20019798
- PPM1A: DoRothEA, PAZAR; PMID 20019798
- PREX2: DoRothEA, PAZAR; PMID 20019798
- PRKCA: DoRothEA, PAZAR; PMID 20019798
- PRKCB: CollecTRI, DoRothEA, DoRothEA-A, ExTRI, HTRI, HTRIdb, PAZAR, ReMap; PMID 14561740
- PRKCQ (protein kinase C theta): CollecTRI, DoRothEA, DoRothEA-A, ExTRI, PAZAR, Pavlidis2021, ReMap, TRRUST; PMID 20019798, 21252065
- PRR5L: ARACNe-GTEx, CollecTRI, DoRothEA, DoRothEA-A, HOCOMOCO, JASPAR, PAZAR, ReMap; PMID 20019798
- PTAFR: DoRothEA, PAZAR; PMID 20019798
- PTPRK: DoRothEA, PAZAR; PMID 20019798
- PVALB: DoRothEA, PAZAR; PMID 20019798
- RALGPS1: DoRothEA, PAZAR; PMID 20019798
- RCBTB2: DoRothEA, PAZAR; PMID 20019798
- RELA: CollecTRI, DoRothEA, ExTRI, TRRUST; PMID 19686049, 22581859
- RGS1: DoRothEA, PAZAR; PMID 20019798
- RGS16: ARACNe-GTEx, DoRothEA, PAZAR; PMID 20019798
- RTKN2: DoRothEA, PAZAR; PMID 20019798
- RTL3: DoRothEA, PAZAR; PMID 20019798
- RTP5: DoRothEA, PAZAR; PMID 20019798
- RUNX1: CollecTRI, DoRothEA, ExTRI, JASPAR, PAZAR, ReMap; PMID 10717473, 12771199, 14970218, 16964375, 17213321, 17592252, 17692541, 18271940 and 11 more
- RYR1: DoRothEA, PAZAR; PMID 20019798
- SEC23IP: DoRothEA, PAZAR; PMID 20019798
- SEC31B: DoRothEA, PAZAR; PMID 20019798
- SERINC5: DoRothEA, PAZAR, ReMap; PMID 20019798
- SGSM1: DoRothEA, PAZAR; PMID 20019798
- SH3BP5: DoRothEA, PAZAR, ReMap; PMID 20019798
- SIPA1L2 (signal induced proliferation associated 1 like 2): ARACNe-GTEx, DoRothEA, PAZAR, ReMap; PMID 20019798
- SLC22A4 (solute carrier family 22 member 4): ARACNe-GTEx, CollecTRI, DoRothEA, ExTRI, TRRUST; PMID 15184985, 17142562, 18328148
- SLC44A1: DoRothEA, PAZAR; PMID 20019798
- SLC47A1: DoRothEA, PAZAR; PMID 20019798
- SMCO1 (single-pass membrane protein with coiled-coil domains 1): DoRothEA, PAZAR; PMID 20019798
- SNAI2: DoRothEA, PAZAR; PMID 20019798
- SOX11: DoRothEA, PAZAR; PMID 20019798
- SPAG16: DoRothEA, PAZAR; PMID 20019798
- SPAG5: ARACNe-GTEx, DoRothEA, PAZAR; PMID 20019798
- SPI1: ARACNe-GTEx, CollecTRI, DoRothEA, ExTRI, GEREDB, GOA, Pavlidis2021, SIGNOR, TRRUST; PMID 12576332, 17994017, 18316480, 19208846, 19339695, 20972335, 23817177, 24037986
- ST18: DoRothEA, PAZAR; PMID 20019798
- STX3: DoRothEA, PAZAR; PMID 20019798
- SUSD1: ARACNe-GTEx, DoRothEA, PAZAR; PMID 20019798
- SYK: DoRothEA, PAZAR, ReMap; PMID 20019798
- SYMPK: CollecTRI, DoRothEA, TRRUST; PMID 19328795
- SYTL2: DoRothEA, PAZAR; PMID 20019798
- TBC1D4: DoRothEA, PAZAR; PMID 20019798
- TBPL1 (TATA-box binding protein like 1): DoRothEA, PAZAR; PMID 20019798
- TCF7: DoRothEA, HOCOMOCO, PAZAR; PMID 20019798
- TDRD12: DoRothEA, PAZAR; PMID 20019798
- TENM1: DoRothEA, PAZAR; PMID 20019798
- TIMP1: ARACNe-GTEx, CollecTRI, DoRothEA, ExTRI, GEREDB, HOCOMOCO, JASPAR, NTNU.Curated, TRRUST; PMID 15051730
- TLE1: DoRothEA, PAZAR; PMID 20019798
- TMEM209: DoRothEA, PAZAR; PMID 20019798
- TNRC18: DoRothEA, PAZAR, ReMap; PMID 20019798
- TOX2: DoRothEA, PAZAR, ReMap; PMID 20019798
- TPRA1 (transmembrane protein adipocyte associated 1): DoRothEA, PAZAR; PMID 20019798
- TRBV30: DoRothEA, PAZAR; PMID 20019798
- TRIB1: DoRothEA, PAZAR; PMID 20019798
- TSPAN7: DoRothEA, PAZAR; PMID 20019798
- TTC28 (tetratricopeptide repeat domain 28): DoRothEA, PAZAR; PMID 20019798
- UACA: DoRothEA, PAZAR; PMID 20019798
- VEGFA (vascular endothelial growth factor A): CollecTRI, DoRothEA, ExTRI, GEREDB, TRRUST; PMID 17684492, 21447743, 23752185
- WASF1: DoRothEA, PAZAR; PMID 20019798
- WDR37: DoRothEA, PAZAR; PMID 20019798
- WDR70: DoRothEA, PAZAR; PMID 20019798
- XKR6: DoRothEA, PAZAR; PMID 20019798
- ZNF318: DoRothEA, PAZAR; PMID 20019798
